Organism: Botrytis cinerea (Noble rot fungus) (Botryotinia fuckeliana)

Member: Cytochrome P450 monooxygenase aba1, gene aba1, UniProt Q6H9H9, EC 1.-.-.-
  Cofactors: heme
  Function: Cytochrome P450 monooxygenase; part of the gene cluster that mediates the biosynthesis of abscisic acid (ABA), a phytohormone that acts antagonistically toward salicylic acid (SA), jasmonic acid (JA) and ethylene (ETH) signaling, to impede plant defense responses (PubMed:15240257, PubMed:16820452). The first step of the pathway catalyzes the reaction from farnesyl diphosphate to alpha-ionylideneethane performed by the alpha-ionylideneethane synthase aba3 via a three-step reaction mechanism involving 2 neutral intermediates, beta-farnesene and allofarnesene (PubMed:30226766). The cytochrome P450 monooxygenase aba1 might then be involved in the conversion of alpha-ionylideneethane to alpha-ionylideneacetic acid (Probable). Alpha-ionylideneacetic acid is further converted to abscisic acid in 2 steps involving the cytochrome P450 monooxygenase aba2 and the short-chain dehydrogenase/reductase aba4, via the intermediates 1'-deoxy-ABA or 1',4'-trans-diol-ABA, depending on the order of action of these 2 enzymes (Probable). Aba2 is responsible for the hydroxylation of carbon atom C-1' and aba4 might be involved in the oxidation of the C-4' carbon atom (PubMed:16820452).
  Evidence for the pathway: experimental (PMID:15240257)
Member: Cytochrome P450 monooxygenase abl2, gene aba2, UniProt Q5K0D9, EC 1.-.-.-
  Cofactors: heme
  Location: Membrane; Single-pass membrane protein
  Function: Cytochrome P450 monooxygenase; part of the gene cluster that mediates the biosynthesis of abscisic acid (ABA), a phytohormone that acts antagonistically toward salicylic acid (SA), jasmonic acid (JA) and ethylene (ETH) signaling, to impede plant defense responses (PubMed:15240257, PubMed:16820452). The first step of the pathway catalyzes the reaction from farnesyl diphosphate to alpha-ionylideneethane performed by the alpha-ionylideneethane synthase aba3 via a three-step reaction mechanism involving 2 neutral intermediates, beta-farnesene and allofarnesene (PubMed:30226766). The cytochrome P450 monooxygenase aba1 might then be involved in the conversion of alpha-ionylideneethane to alpha-ionylideneacetic acid (Probable). Alpha-ionylideneacetic acid is further converted to abscisic acid in 2 steps involving the cytochrome P450 monooxygenase aba2 and the short-chain dehydrogenase/reductase aba4, via the intermediates 1'-deoxy-ABA or 1',4'-trans-diol-ABA, depending on the order of action of these 2 enzymes (Probable). Aba2 is responsible for the hydroxylation of carbon atom C-1' and aba4 might be involved in the oxidation of the C-4' carbon atom (PubMed:16820452).
  Evidence for the pathway: experimental (PMID:16820452)
Member: Alpha-ionylideneethane synthase aba3, gene aba3, UniProt Q14RS2, EC 4.2.3.-, 4.2.3.47
  (2E,6E)-farnesyl diphosphate => (2Z,4E)-alpha-ionylideneethane + diphosphate [RHEA:85707] PMID:30226766
  (2E,6E)-farnesyl diphosphate => (E)-beta-farnesene + diphosphate [RHEA:27425] PMID:30226766
  (E)-beta-farnesene => (2Z,4E,6E)-allofarnesene [RHEA:85711] PMID:30226766
  (2Z,4E,6E)-allofarnesene => (2Z,4E)-alpha-ionylideneethane [RHEA:85715] PMID:30226766
  Cofactors: Mg(2+), Zn(2+)
  Evidence for the pathway: experimental (PMID:30226766)
Member: Short-chain dehydrogenase/reductase aba4, gene aba4, UniProt Q14RS1, EC 1.1.1.-
  Function: Short-chain dehydrogenase/reductase; part of the gene cluster that mediates the biosynthesis of abscisic acid (ABA), a phytohormone that acts antagonistically toward salicylic acid (SA), jasmonic acid (JA) and ethylene (ETH) signaling, to impede plant defense responses (PubMed:15240257, PubMed:16820452). The first step of the pathway catalyzes the reaction from farnesyl diphosphate to alpha-ionylideneethane performed by the alpha-ionylideneethane synthase aba3 via a three-step reaction mechanism involving 2 neutral intermediates, beta-farnesene and allofarnesene (PubMed:30226766). The cytochrome P450 monooxygenase aba1 might then be involved in the conversion of alpha-ionylideneethane to alpha-ionylideneacetic acid (Probable). Alpha-ionylideneacetic acid is further converted to abscisic acid in 2 steps involving the cytochrome P450 monooxygenase aba2 and the short-chain dehydrogenase/reductase aba4, via the intermediates 1'-deoxy-ABA or 1',4'-trans-diol-ABA, depending on the order of action of these 2 enzymes (Probable). Aba2 is responsible for the hydroxylation of carbon atom C-1' and aba4 might be involved in the oxidation of the C-4' carbon atom (PubMed:16820452).
  Evidence for the pathway: experimental (PMID:16820452)

Pathway: Hormone biosynthesis in Botrytis cinerea (Noble rot fungus) (Botryotinia fuckeliana).
